ZNF331: pathway-derived functional interactions
Reactome functional interaction network. Organism: Homo sapiens.

ZNF331 is acted on by [expression control] MYC, SIX5.